Ortholog: gamma-aminobutyric acid type B receptor
KEGG ortholog K04615
Symbol: GABBR

Pathways
  cAMP signaling pathway (map04024)
  Neuroactive ligand-receptor interaction (map04080)
  Neuroactive ligand signaling (map04082)
  GABAergic synapse (map04727)
  Taste transduction (map04742)
  Estrogen signaling pathway (map04915)
  GnRH secretion (map04929)
  Morphine addiction (map05032)

Diseases
  Early infantile epileptic encephalopathy (H00606)
  Neurodevelopmental disorder with language delay and variable cognitive abnormalities (H02890)
  Neurodevelopmental disorder with poor language and loss of hand skills (H02891)

Functional classification
  KEGG Orthology (KO) > Brite Hierarchies > Protein families: signaling and cellular processes > G protein-coupled receptors
  G protein-coupled receptors > Metabotropic glutamate receptor family > GABA

Genes in model organisms
  Homo sapiens (human): GABBR1, GABBR2
  Mus musculus (house mouse): Gabbr2, Gabbr1
  Drosophila melanogaster (fruit fly): GABA-B-R1, GABA-B-R3, GABA-B-R2
  Caenorhabditis elegans (nematode): gbb-1, gbb-2
  Rattus norvegicus (rat): Gabbr1, Gabbr2
  Danio rerio (zebrafish): gabbr1a, gabbr1b, gabbr2, 560647

Cross-references
  GO: 0004965
  TC: 9.A.14.15.1 9.A.14.15.3

References
  White JH et al. Heterodimerization is required for the formation of a functional GABA(B) receptor. Nature 396:679-82 (1998) PMID:9872316
